Reaction: butyryl-[acyl-carrier protein]:S-adenosyl-L-methionine butyryltranserase (lactone-forming, methylthioadenosine-releasing)
KEGG reaction R08939

Equation:
Butyryl-[acp] + S-Adenosyl-L-methionine <=> Acyl-carrier protein + 5'-Methylthioadenosine + N-Butyryl-L-homoserine lactone

Compounds:
  S-Adenosyl-L-methionine (C00019, C15H22N6O5S)
  5'-Methylthioadenosine (C00170, C11H15N5O3S)
  Acyl-carrier protein (C00229, HSR)
  Butyryl-[acp] (C05745, C4H7OSR)
  N-Butyryl-L-homoserine lactone (C11837, C8H13NO3)

Substrate-product pairs:
  S-Adenosyl-L-methionine / 5'-Methylthioadenosine (RC00021)
  Acyl-carrier protein / Butyryl-[acp] (RC00039)

Enzymes:
  acyl-homoserine-lactone synthase (EC 2.3.1.184)

Orthologs:
  acyl homoserine lactone synthase (rhlI, phzI, K13061)
